Signed pathway graph from Reactome. Organism: Homo sapiens.

- ATP activates or gives rise to (+) ADP; phospho-(Ser45,Thr41,Ser37,Ser33):Axin:CK1alpha:GSK3B:phospho-APC (20 aa repeat region):PP2A complex
- Phospho-(Ser45, Thr41, Ser37, Ser33) beta-catenin:Axin:GSK3:CK1alpha:APC:PP2A complex activates or gives rise to (+) ADP; phospho-(Ser45,Thr41,Ser37,Ser33):Axin:CK1alpha:GSK3B:phospho-APC (20 aa repeat region):PP2A complex
- Axin:GSK3:CK1alpha:APC:PP2A complex is a complex of GSK3B, AXIN1, APC, CSNK1A1, PP2A
- Axin:GSK3:CK1alpha:APC:PP2A complex activates or gives rise to (+) beta-catenin:Axin:GSK3:CK1alpha:APC:PP2A complex
- SCF-beta-TrCP1 complex is a complex of ubiquitinated phospho-beta-catenin:SCF:beta-TrCP1 complex
- SCF-beta-TrCP1 complex associated with phosphorylated beta-catenin is a complex of phospho-(Ser45,Thr41,Ser37,Ser33):Axin:CK1alpha:GSK3B:phospho-APC (20 aa repeat region):PP2A complex, SCF-beta-TrCP1 complex
- UniProt:P62988 RPS27A subunit 1 76 1-76 is released or formed from 26S Proteasome, ubiquitinated phospho-beta-catenin:SCF:beta-TrCP1 complex
- UniProt:P62988 RPS27A subunit 1 76 subunit 1 76 1-76 is released or formed from ubiquitinated phospho-beta-catenin:SCF:beta-TrCP1 complex
- ubiquitinated phospho-beta-catenin:SCF:beta-TrCP1 complex is a complex of SCF-beta-TrCP1 complex associated with phosphorylated beta-catenin,  1-76, UniProt:P62988 RPS27A subunit 1 76 subunit 1 76 1-76, UniProt:P62988 RPS27A subunit 1 76 1-76
-  1-76 is released or formed from ubiquitinated phospho-beta-catenin:SCF:beta-TrCP1 complex
- phospho-(Ser45,Thr41,Ser37,Ser33):Axin:CK1alpha:GSK3B:phospho-APC (20 aa repeat region):PP2A complex is a complex of ubiquitinated phospho-beta-catenin:SCF:beta-TrCP1 complex
- phospho-(Ser45,Thr41,Ser37,Ser33):Axin:CK1alpha:GSK3B:phospho-APC (20 aa repeat region):PP2A complex activates or gives rise to (+) phospho-(Ser45,Thr41,Ser37,Ser33):Axin:CK1alpha:GSK3B:phospho-APC (20 aa repeat region):PP2A complex

Genes (5): APC, AXIN1, CSNK1A1, GSK3B, RPS27A

Pathway: Degradation of beta-catenin by the destruction complex